Curated chemical-gene interactions, Comparative Toxicogenomics Database
Organism: Mus musculus

Effects on cell and tissue processes:
- the compound results in increased cell death, in Liver, Cell Line, Tumor (PMID 10561079)
- the compound results in decreased succinate dehydrogenase activity, in Liver (PMID 10561079)

Compound: chloropicrin (MeSH C100187)
